Loratadine H1-Antihistamine Action
Source: PathBank, through Pathway Commons. Organism: Homo sapiens.
These relations were computed from reaction records, so a cited paper may support only one of the underlying steps.

Network:
histamine affects HRH1 [PMID 2419744, 11238657, 12147327, 16354729, 18360087, 23333628].
1-phosphatidyl-1D-myo-inositol 4,5-bisphosphate is consumed under control of PLCB1 [PMID 11672421, 11752597, 15219998, 15343367, 17376402].
1-phosphatidyl-1D-myo-inositol 4,5-bisphosphate is used to produce 1D-myo-inositol 1,4,5-trisphosphate [PMID 7486687, 10579907, 11399424, 11672421, 11752597, 13678960 and 5 more]; 1,2-diacyl-sn-glycerol.
PLCB1 controls production of 1D-myo-inositol 1,4,5-trisphosphate [PMID 1319997, 1328213, 1708307, 2558572, 3144974, 7683662 and 35 more]; 1,2-diacyl-sn-glycerol [PMID 1333955, 1374290, 1376928, 1599430, 1644792, 1705565 and 20 more].
ITPR1 controls transport of the chemical calcium(2+) [PMID 1693919, 11413485, 12471263, 15545263, 16920709, 17429043 and 5 more].
Found in complexes with one another: GNAQ, GNB1, GNG2, HRH1 [PMID 7972043, 9238069, 10518015, 15004227, 15782186, 16099817 and 3 more].
GNAQ interacts with PLCB1 [PMID 11753430, 12193606, 16754659].
NFKB1 interacts with PRKCB.

Genes (8): GNAQ, GNB1, GNG2, HRH1, ITPR1, NFKB1, PLCB1, PRKCB
Small molecules (5): 1,2-diacyl-sn-glycerol; 1-phosphatidyl-1D-myo-inositol 4,5-bisphosphate; 1D-myo-inositol 1,4,5-trisphosphate; calcium(2+); histamine